# Mitochondrial matrix

Organism: Mus musculus
Source: MitoCarta3.0 (Rath et al. 2021, PMID:33174596)

Members (529):
1700066M21Rik, 2300009A05Rik, 2310061I04Rik, Aadat, Aars2, Aass, Abat, Abhd10, Abhd11, Acaa1a, Acaa2, Acaca, Acad10, Acad12, Acad8, Acadm, Acads, Acadsb, Acat1, Acly, Aco2, Acod1, Acot10, Acot11, Acot13,
Acot2, Acot7, Acsf2, Acsf3, Acsm1, Acsm2, Acsm3, Acsm4, Acsm5, Acss3, Adhfe1, Agmat, Agxt, Agxt2, Ak3, Ak4, Akr7a5, Alas1, Alas2, Aldh18a1, Aldh1b1, Aldh1l1, Aldh1l2, Aldh2, Aldh4a1,
Aldh5a1, Aldh7a1, Aldh9a1, Alkbh1, Alkbh7, Amacr, Amt, Angel2, Apex1, Arg2, Atp5if1, Atpaf1, Atpaf2, Auh, Aurkaip1, Bcat2, Bckdk, Bola1, Bola3, Bphl, C030006K11Rik, C1qbp, C330018D20Rik, Ca5a, Ca5b,
Cars2, Cbr2, Cbr3, Cbr4, Cdk5rap1, Cisd3, Clpp, Clpx, Clybl, Cmpk2, Coasy, Cps1, Cryz, Cryzl2, Cs, Csl, D2hgdh, Dap3, Dars2, Dbt, Dcxr, Ddx28, Decr1, Dglucy, Dguok,
Dhrs2, Dhrs4, Dhtkd1, Dhx30, Dlat, Dld, Dlst, Dmgdh, Dna2, Dnaja3, Dnlz, Dus2, Dut, Ears2, Ech1, Echdc2, Echdc3, Echs1, Eci1, Eci2, Elac2, Eral1, Eri3, Etfa, Etfb,
Etfbkmt, Etfrf1, Ethe1, Exd2, Fahd1, Fahd2a, Fam185a, Fars2, Fastkd1, Fastkd2, Fastkd3, Fastkd5, Fdx1, Fdx2, Fdxr, Fh1, Fhit, Flad1, Fmc1, Fpgs, Ftmt, Fxn, Gadd45gip1, Gars1, Gatb,
Gatc, Gatd3a, Gatm, Gcdh, Gcsh, Gfm1, Gfm2, Gldc, Glod4, Glrx2, Glrx5, Gls2, Glud1, Glyat, Glyctk, Gpt2, Gpx1, Grhpr, Grpel1, Grpel2, Grsf1, Gsr, Gstk1, Gstz1, Gtpbp10,
Gtpbp3, Gtpbp6, Guf1, Guk1, Hadh, Hagh, Hars2, Hdhd3, Hdhd5, Hemk1, Hibadh, Hibch, Hint2, Hmgcl, Hmgcs2, Hoga1, Hscb, Hsd17b10, Hsd17b8, Hsdl2, Hspa9, Hspd1, Hspe1, Htd2, Iars2,
Iba57, Ide, Idh2, Idh3a, Idh3b, Idh3g, Idi1, Isca1, Isca2, Iscu, Isoc2a, Ivd, Kars1, Kdg4, Kyat3, Lactb2, Lap3, Lars2, Ldhal6b, Lias, Lig3, Lipt1, Lipt2, Lonp1, Lrpprc,
Lyrm2, Lyrm4, Lyrm7, Macrod1, Maip1, Malsu1, Mars2, Mcat, Mccc1, Mccc2, Mcee, Mdh2, Me2, Me3, Mecr, Metap1d, Mettl15, Mettl17, Mettl4, Mettl5, Mettl8, Mgme1, Mipep, Miso1, Mlycd,
Mmaa, Mmab, Mmadhc, Mmut, Mocs1, Mrm1, Mrm2, Mrm3, Mrpl1, Mrpl10, Mrpl11, Mrpl12, Mrpl13, Mrpl14, Mrpl15, Mrpl16, Mrpl17, Mrpl18, Mrpl19, Mrpl2, Mrpl20, Mrpl21, Mrpl22, Mrpl23, Mrpl24,
Mrpl27, Mrpl28, Mrpl3, Mrpl30, Mrpl32, Mrpl33, Mrpl34, Mrpl35, Mrpl36, Mrpl37, Mrpl38, Mrpl39, Mrpl4, Mrpl40, Mrpl41, Mrpl42, Mrpl43, Mrpl44, Mrpl45, Mrpl46, Mrpl47, Mrpl48, Mrpl49, Mrpl50, Mrpl51,
Mrpl52, Mrpl53, Mrpl54, Mrpl55, Mrpl57, Mrpl58, Mrpl9, Mrps10, Mrps11, Mrps12, Mrps14, Mrps15, Mrps16, Mrps17, Mrps18a, Mrps18b, Mrps18c, Mrps2, Mrps21, Mrps22, Mrps23, Mrps24, Mrps25, Mrps26, Mrps27,
Mrps28, Mrps30, Mrps31, Mrps33, Mrps34, Mrps35, Mrps5, Mrps6, Mrps7, Mrps9, Mrrf, Msra, Msrb2, Mterf1a, Mterf1b, Mterf2, Mterf3, Mterf4, Mtfmt, Mtg1, Mtg2, Mthfd1l, Mthfd2, Mthfd2l, Mthfs,
Mthfsl, Mtif2, Mtif3, Mto1, Mtpap, Mtres1, Mtrf1, Mtrf1l, Mtrfr, Mutyh, Myg1, Nadk2, Nags, Nars2, Naxe, Nfs1, Nfu1, Ngrn, Nif3l1, Nipsnap1, Nipsnap2, Nipsnap3a, Nipsnap3b, Nit1, Nln,
Nlrx1, Nme6, Nmnat3, Noct, Nrdc, Nsun2, Nsun3, Nsun4, Nt5dc2, Nt5dc3, Nt5m, Nubpl, Nudt13, Nudt19, Nudt2, Nudt6, Nudt8, Nudt9, Oat, Ogdh, Ogdhl, Ogg1, Osgepl1, Otc, Oxct1,
Oxct2a, Oxnad1, Oxsm, Pabpc5, Paics, Pars2, Pcca, Pccb, Pck2, Pcx, Pde12, Pdf, Pdha1, Pdha2, Pdhb, Pdhx, Pdk1, Pdk2, Pdk3, Pdp2, Pdpr, Phyh, Pif1, Pitrm1, Plpbp,
Pmpca, Pmpcb, Pnpo, Pnpt1, Polb, Poldip2, Polg, Polg2, Polq, Polrmt, Ppa2, Ppif, Ppm1k, Pptc7, Prdx3, Prdx5, Prepl, Primpol, Prorp, Ptcd1, Ptcd2, Ptcd3, Ptrh1, Pus1, Pusl1,
Pycr1, Pycr2, Qdpr, Qrsl1, Qtrt1, Rars2, Rbfa, Rcc1l, Recql4, Rexo2, Rfk, Rida, Rnaseh1, Rpia, Rpusd3, Rpusd4, Rtn4ip1, Sardh, Sars2, Sdhaf1, Sdhaf2, Sdhaf3, Sdhaf4, Selenoo, Shmt2,
Sirt3, Sirt4, Sirt5, Slirp, Sod2, Spata20, Spryd4, Ssbp1, Styxl1, Sucla2, Suclg1, Suclg2, Sugct, Supv3l1, Taco1, Tars2, Tbrg4, Tcaim, Tefm, Tfam, Tfb1m, Tfb2m, Tha1, Them5, Them7,
Thg1l, Thnsl1, Tk2, Tmlhe, Top1mt, Top3a, Trap1, Trit1, Trmt1, Trmt10c, Trmt2b, Trmt5, Trmu, Trnt1, Trub2, Tsfm, Tst, Tufm, Twnk, Txn2, Txnrd2, Ung, Vars2, Vwa8, Wars2,
Xpnpep3, Yars2, Ybey, Yrdc

Parent terms: is a MitoCarta3.0 mitochondrial proteome
